KBTBD6: innate immunity interactions
Curated in InnateDB. Organism: Homo sapiens.

CUL3 physically associates with KBTBD6 (physical association). anti tag coimmunoprecipitation, epithelial cell, embryonic kidney cell line, PMID 21145461
NEDD8 physically associates with KBTBD6 (physical association). anti tag coimmunoprecipitation, epithelial cell, embryonic kidney cell line, PMID 21145461